Regulated operon: yqgZ
Organism: Bacillus subtilis 168
Source: DBTBS 4.1

Genes
Genes Synonyms Direction Genome position Function COG ID
yqgZ
- 2563259..2563639

 

Operon evidence: Genome analysis
Reference:

Promoters

Binding factor Regulation Location Absolute position Binding seq.(cis-element) Experimental evidence
SigB Promoter -47:+9 2564427..2564482 CTGTAAATGGTTTAAATGAAAAATGATCCGGGTAGTTATTCTACAAAGAGATGGTT Price CW, et al. (2001): RACE-PCR DB

Terminator

Terminator sequence Absolute position Position from stop codon Free energy [kcal/mol] Downstream of
AAAAACCGAAGATCCGCTGATTTATACGAATCAGCTTATCTTCGGTTTTTCACCTGTTCA
     >>>>>>>>>>>>>>>>>>    <<<<<<<<<<<<<<<<<<
2563979..2564018
-759..-720
-24.7
yqgZ
